A model for NO signaling in immunity after natural infection of Drosophila larvae
Nitric oxide contributes to induction of innate immune responses to gram-negative bacteria in Drosophila. Edan Foley, et al. Genes Dev. 2003 Jan 1;17(1):115-125. PMC195964, F7

A model for NO signaling in immunity after natural infection of Drosophila larvae. Receptors, the PRRs on the surface of sentinel tissues, recognize molecules peculiar to pathogens. We suggest that the gut serves such a sentinel function in the case of natural infection, but note that other tissues such as hemocytes might adopt this role upon systemic infection. We propose that host-pathogen interactions up-regulate NOS in sentinel tissues (Fig. ; ) and activate a signaling cascade that leads to the release of a cytokine-like activity that recruits additional tissues to defend against the pathogen. We propose that hemocytes function as an intermediary in the Imd pathway that culminates in fat body production of antimicrobial peptides. It should be noted that the classical genes of the Imd pathway might act in different tissues or might act repeatedly at more than one tier of the cascade. As the septic injury model circumvents the gut as a point of entry for pathogens, it is likely that other tissues will act as sentinels mediating the response or the fat body might respond directly under these circumstances.

Possible Drosophila melanogaster genes, matched automatically to the figure's text: Nos, nanos, Rel
